Pathway figure: Schematic picture depicting the effect of the immune factors on cysticercal brain infection
Paper: Association of TRAF1/C5 Locus Polymorphisms with Epilepsy and Clinical Traits in Mexican Patients with Neurocysticercosis. Marcela Villegas, et al. Infect Immun. 2019 Dec;87(12):e00347-19. PMC6867841, F7
Text mining of the figure suggests these Homo sapiens genes: IL18, TRAF1, TRAF3, TRAF2

Caption: Schematic picture depicting the effect of the immune factors on cysticercal brain infection. Both C5a and TNF-α participate in the recruitment of peripheral blood cells (CSF cellularity increases) that may damage brain cysticerci. The exacerbated inflammation increases the severity of the disease and promotes the destruction of the parasite. Parenchymal parasites are the main cause of late-onset epilepsy in countries of endemicity, and seizure crises are clearly linked to the presence of an inflammatory reaction around the parasites. TRAF1 participates in the TNF-α signaling pathway via the TNFR2 receptor, which in turn participates in the production of TNF-α and the survival of activated cells. TNF-α, together with C5a and C3a, produced during complement activation, promotes the recruitment of peripheral macrophages, neutrophils, and eosinophils, which induce parasite damage through cell degranulation and the release of toxic molecules. On the other hand, cysticerci and oncospheres can also be damaged by the membrane attack complex of the complement.
